Nitrogen Metabolism in Komagataella pastoris
Subsystem of Torres2019 - Contextualized P. pastoris GSMM under glucose growth and various oxygenation levels (BioModels MODEL1910040001), a genome-scale metabolic model of Komagataella pastoris. It holds 2 reactions and 1 gene.

1. urea carboxylase, EC 6.3.4.6
   ATP + Bicarbonate + Urea -> H+ + Phosphate + Allophanate + ADP  (cytosol)
   Genes: COBRAProtein669

2. allophanate hydrolase, EC 3.5.1.54
   H2O + 3 H+ + Allophanate -> 2 CO2 + 2 Ammonium  (cytosol)
   Genes: COBRAProtein669